two-component system, OmpR family, response regulator TrcR
KEGG ortholog K07672
Symbol: trcR

Pathways
- Two-component system (map02020)

Functional classification
- KEGG Orthology (KO) > Brite Hierarchies > Protein families: signaling and cellular processes > Two-component system
- Two-component system > OmpR family > TrcS-TrcR

Genes in model organisms
- Mycobacterium tuberculosis H37Rv: trcR

Cross-references
- COG: COG0745
- GO: 0000156

References
- Haydel SE et al. In vitro evidence of two-component system phosphorylation between the Mycobacterium tuberculosis TrcR/TrcS proteins. Microb Pathog 26:195-206 (1999) PMID:10089160 [M.tuberculosis]
